Caption: Synthesis pathway for individual alkali metal yldiides.
Paper: Synthesis, Crystal and Electronic Structures of a Thiophosphinoyl‐ and Amino‐Substituted Metallated Ylide. Mike Jörges, et al. ChemistryOpen. 2021 Nov;10(11):1089-1094. PMC8562316, SF2
Pathway figure: Synthesis, Crystal and Electronic Structures of a Thiophosphinoyl‐ and Amino‐Substituted Metallated Ylide
